GDP-L-fucose + Monofucosyllactoisooctaosylceramide <=> GDP + G00079
KEGG reaction R06086

[Equation]
GDP-L-fucose + Monofucosyllactoisooctaosylceramide <=> GDP + G00079

[Pathways]
Glycosphingolipid biosynthesis - lacto and neolacto series (map00601)

[Enzymes]
type 1 galactoside alpha-(1,2)-fucosyltransferase (EC 2.4.1.69)

[Orthologs]
galactoside 2-L-fucosyltransferase 1/2 (FUT1_2, K00718): human FUT1, FUT2

[Comment]
following after R06085
